Gem (MGI:MGI:99844)
GO-CAM causal activity model. Organism: Mus musculus.

Other statements:
- Gem (located in nucleus) [direct assay: PMID 18480465]